TFC7 (SGD:S000005636)
Organism: Saccharomyces cerevisiae S288C
Type: Gene Ontology causal activity model

Annotated activities:
- TFC7 acts in 5S class rRNA transcription by RNA polymerase III [direct assay: PMID 2183033]
- TFC7 acts in transcription by RNA polymerase III [direct assay: PMID 2183033]
- TFC7 has phosphatase activity [direct assay: PMID 23569204]
Other statements:
- TFC7 (contributes to DNA binding, bending) [direct assay: PMID 2002052]
- TFC7 (contributes to RNA polymerase III general transcription initiation factor activity) [mutant phenotype: PMID 9584160]
- TFC7 (contributes to RNA polymerase III type 1 promoter sequence-specific DNA binding) [direct assay: PMID 2649882]
- TFC7 (contributes to RNA polymerase III type 2 promoter sequence-specific DNA binding) [direct assay: PMID 2404611]
- TFC7 (part of transcription factor TFIIIC complex) [direct assay: PMID 2002052]